A KEGG ortholog group

## Pathways
* Vascular smooth muscle contraction (map04270)

## Functional classification
* KEGG Orthology (KO) > Brite Hierarchies > Protein families: signaling and cellular processes > Cytoskeleton proteins
* Cytoskeleton proteins > Eukaryotic cytoskeleton proteins > Actin filaments / Microfilaments > Actin-binding proteins > Others

The ortholog described above: caldesmon
KEGG ortholog K12327
Symbol: CALD1

## Genes in model organisms
* Homo sapiens (human): CALD1
* Mus musculus (house mouse): Cald1
* Rattus norvegicus (rat): Cald1
* Danio rerio (zebrafish): lsp1a, cald1a, cald1b

## References
* Humphrey MB et al. Cloning of cDNAs encoding human caldesmons. Gene 112:197-204 (1992) PMID:1555769
